MNXR202603: reaction in the MetaNetX namespace

Reaction: AH2 (MNXM1105763) + hercynyl-SeGlcNAc selenoxide (MNXM1379608) = selenoneine (MNXM1368202) + 2-acetamidoglucal (MNXM1369187) + A (MNXM35) + H2O (WATER)
Not balanced or not checked.
Compounds:
- AH2 (MNXM1105763; chebi:17499), H4*, charge 0, SMILES [H][*]([H])([H])[H]
- hercynyl-SeGlcNAc selenoxide (MNXM1379608; chebi:195548), C17H28N4O8Se, charge 0, SMILES CC(=O)N[C@@H]1[C@@H](O)[C@H](O)[C@@H](CO)O[C@H]1[Se](=O)C1=NC(C[C@@H](C(=O)[O-])[N+](C)(C)C)=CN1
- selenoneine (MNXM1368202; chebi:79071), C9H15N3O2Se, charge 0, SMILES C[N+](C)(C)[C@@H](CC1=CNC(=[Se])N1)C(=O)[O-]
- 2-acetamidoglucal (MNXM1369187; chebi:73979), C8H13NO5, charge 0, SMILES CC(=O)NC1=CO[C@H](CO)[C@@H](O)[C@@H]1O
- A (MNXM35; chebi:13193), H4*, charge 0, SMILES [H][*]([H])([H])[H]
- H2O (WATER; mnx:WATER), H2O, charge 0, SMILES [H]O[H]

The same reaction in each source database:
- Rhea 77167: hercynyl-SeGlcNAc selenoxide + AH2 = 2-acetamidoglucal + selenoneine + A + H2O
